A KEGG ortholog group

## Reactions catalysed
  (S)-Malate + CoA <=> Acetyl-CoA + H2O + Glyoxylate (R00472)

## Pathways
  Pyruvate metabolism (map00620)
  Glyoxylate and dicarboxylate metabolism (map00630)
  Metabolic pathways (map01100)
  Biosynthesis of secondary metabolites (map01110)
  Microbial metabolism in diverse environments (map01120)
  Carbon metabolism (map01200)
  Peroxisome - yeast (map04149)

## Modules
  Glyoxylate cycle (M00012)

## Functional classification
  Enzymes > 2. Transferases > 2.3  Acyltransferases > 2.3.3  Acyl groups converted into alkyl groups on transfer > 2.3.3.9  this ortholog

This ortholog is malate synthase.
KEGG ortholog K01638
Symbol: aceB, glcB, MLS
EC: 2.3.3.9

## Genes in model organisms
  Caenorhabditis elegans (nematode): icl-1
  Saccharomyces cerevisiae (budding yeast): DAL7, MLS1
  Arabidopsis thaliana (thale cress): MLS
  Escherichia coli K-12 MG1655: glcB, aceB
  Oryza sativa japonica (Japanese rice): MS
  Mycobacterium tuberculosis H37Rv: glcB
  Pseudomonas aeruginosa PAO1: glcB

## Cross-references
  COG: COG2225
  GO: 0004474

## References
  Molina I et al. Molecular characterization of Escherichia coli malate synthase G. Differentiation with the malate synthase A isoenzyme. Eur J Biochem 224:541-8 (1994) PMID:7925370
